# The Ethanolamine Facilitator (EAF) Family (TC 9.A.28)

Transporter Classification Database family. Class 9: Incompletely Characterized Transport Systems; subclass 9.A: Recognized transporters of unknown biochemical mechanism.

Penrod et al. (2004) have provided convincing evidence that the EutH protein of Salmonella enterica mediates the pH-sensitive facilitated diffusion of uncharged ethanolamine (EA) in Salmonella enterica. The protein is required for EA entry into cells at a low pH or when the EA concentration is reduced to less than 25 μM. EutH+ cells grow normally with uncharged EA concentrations above 3 μM, close to the Km (9 μM) of the first degradative enzyme, EA·NH4 ligase. EutH also contributes to the toxicity of EA as expected for a transporter. It has 8-11 TMSs. It is not known if it is a channel or carrier. Homologues are found in Gram-positive and Gram-negative bacteria. It may have distant archaeal homologues (i.e., Pyrococcus abyssi, an 11 TMS protein, D75104).

Ceramide is produced by the condensation of a long chain base with a very long chain fatty acid. In Saccharomyces cerevisiae, one of the two major long chain bases is called phytosphingosine (PHS). PHS has been shown to cause toxicity in tryptophan auxotrophic strains of yeast because this bioactive ceramide precursor causes diversion of the high affinity tryptophan permease Tat2 (TC# 2.A.3.10.8) to the vacuole rather than the plasma membrane. Loss of the integral membrane protein Rsb1 increased PHS sensitivity, which was suggested to be due to this protein acting as an ATP-dependent long chain base efflux protein. Loss of the genes encoding the ATP-binding cassette transporter proteins Pdr5 and Yor1 elevate PHS tolerance. This increased resistance was suggested to be due to increased expression of RSB1.

Johnson et al. (2010) provided an alternative view of PHS resistance influenced by Rsb1 and Pdr5/Yor1. Rsb1 has a seven-transmembrane domain topology consistent with that of a regulatory protein. A Δrsb1 cell does not exhibit higher internal levels of PHS compared with isogenic wild-type cells. However, tryptophan transport is increased in Δpdr5 yor1 strains and reduced in Δrsb1 cells. Localization and vacuolar degradation of Tat2 are affected in these genetic backgrounds. Finally, internalization of FM4-64 dye suggests that loss of Pdr5 and Yor1 slows normal endocytic rates. Rsb1, Pdr5, and Yor1 thus may regulate the endocytosis of Tat2 and other membrane transporter proteins (Johnson et al., 2010).

The reaction catalyzed by EutH is:

Uncharged ethanolamine (out) ⇌ uncharged ethanolamine (in)